Caption: Modification of NK-92 with CD22 ligands through glycoengineering. Two methods have been developed. Method A is metabolic glycoengineering using a sialic acid derivative, e.g., MPB-sia 1, which could be metabolized onto the surface of NK-92 cell through the sialic acid biosynthetic pathway. Method B uses a glyco-polymer containing MPB-sia, which could insert into the NK-92 cell membrane presumably because of its amphiphilicity. Both approaches could enhance the ability of targeting and binding of NK-92 cells toward CD22 positive cells resulting in more effective lysis of target cancer cells.
Paper: Glycoengineering of Natural Killer Cells with CD22 Ligands for Enhanced Anticancer Immunotherapy. Xianwu Wang, et al. ACS Cent Sci. 2020 Mar 25;6(3):382-389. PMC7099595, F1
Pathway figure: Modification of NK-92 with CD22 ligands through glycoengineering
